Pathways for itaconic acid biosynthesis
First‐ and second‐generation biochemicals from sugars: biosynthesis of itaconic acid. Juan L Ramos, et al. Microb Biotechnol. 2016 Jan;9(1):8-10. PMC4720406, F2

Pathways for itaconic acid biosynthesis. cis‐Aconitate is an output chemical from the tricarboxylic acid (TCA) cycle. Blue lines represent the classic pathway described in A spergillus species (Huang et al., ). Red lines represent the new pathway described in U stilago maydis by Geiser et al. ().
